GINsim logical model, repository ozlembahar/devo-logic: Oct_21_checked


Species
- Patched: symbol Ptc; levels 0-1. ﻿Hidalgo, A. and Ingham, P. (1990). Cell patterning in the Drosophila segment: spatial regulation of the segment polarity gene patched. Development 110, 291-301   In the embryo, the distribution of Hh is regulated by the receptor Patched (Ptc).  In the absence of Hh binding, Ptc suppresses the function of Smoothened (Smo) (Taipale et al., 2002).  ﻿Although Ptc represses gsb expression in row 4 cells, this regulatory interaction is absent in row 5 cells and both genes are expressed.  ﻿Although Ptc represses gsbexpression in row 4 cells, this regulatory interaction is absent in row 5 cells and b
- Smo: levels 0-1
- Pka: levels 0-1
- Ci: symbol Ci_act; levels 0-1. Cubitus interruptus (Ci) is the downstream transcription factor of Hh signalling (Hosono et al., 2003).  Ci exists in an activatory and an inhbitory forms.  Th node Ci here represents the activatory form. Hh signalling prmotes promotes the development of VM and FB via Ci (Azpiazu et al., 1996 ; Reichmann et al.,1998).
- Ci: symbol Ci_rep; levels 0-1. Cubitus interruptus (Ci) is the downstream transcription factor of Hh signalling (Hosono et al., 2003).  Ci exists in an activatory and an inhbitory forms.  Th node Ci here represents the activatory form. Hh signalling prmotes promotes the development of VM and FB via Ci (Azpiazu et al., 1996 ; Reichmann et al.,1998).
- Wg: levels 0-1; fixed
- Fz: levels 0-1
- Arm: levels 0-1
- Pan: levels 0-1
- Epidermal growth factor receptor: symbol Egfr; levels 0-1; fixed. DER (Drosophila Epidermal growth factor Receptor homolog), has been shown to fulfill multiple roles during  development. In the embryo, it plays a role in the establishment of ventral ectodermal fates and differentiation of the midline glial cells (Raz and Shilo, 1991, 1992), Malpighian tubule development (Baumann and Skaer, 1993), germ-band retraction, and head development (Schejter and Shilo, 1989; Clifford and Schiipbach 1990).  During imaginal disc development, DER was shown to be essential for the proliferation of disc cells (Clifford and  Schfpbach, 1990), vein and bristle formation in t
- Rolled or MAPK, dpERK: symbol Rl; levels 0-1. Rolled (RL) is essential to the proper functioning of the RAS signalling pathway. After phosphorylation by  DSOR1 and translocation in the nucleus, RL phosphorylates PNT, enabling it to activate pathway target genes.   Cells with a loss of function in rolled, as expected, produce the same cell-death phenotype as seen in an EGF loss of function [43]
- Pointed: symbol Pnt; levels 0-1
- pGro: levels 0-1
- Gro: levels 0-1
- wg: levels 0-1. ﻿Li, X,, and Nol], M. (2993). Role of the goosebezry gene in Drosw~hila ernbryos: Maintenance of wiug/es's expression by a wingles.~-gooseb¢r±y autoregulatory loop. EMBO [ 12, 4499-- 4509.
- en: levels 0-1
- hh: levels 0-1. Hh plays role in delimination of row 6 NBs.()
- gsb: levels 0-1. ﻿Although Ptc represses gsbexpression in row 4 cells, this regulatory interaction is absent in row 5 cells and both genes are expressed (Bhat,1999)  ﻿hat NB 7-3 formation, as opposed to formation of NB 6-4, requires the absence of Gsb, which is inhibited by Nkd function.  ﻿Embryos lacking gooseberry func- tion have a transformation of row 5 into row 3 neuroec- toderm and neuroblast identity, whereas misexpression of gooseberry results in the converse row 3 to row 5 transformation (Zhang et al. 1994; Skeath et al. 1995).  ﻿wg is known to depend on prd in the odd-numhered stripes, whereas it dep
- vnd: levels 0-1. ﻿﻿vnd begins to exert its influence on Nb specification as early as the proneural cluster ﻿stage as, in addition to activation of AS-C (Skeath et al. 1994), it also controls activation of two other genes, hkb and svp, in the proneural clusters.   We find that in vnd embryos, intermediate column markers are ectopically expressed in the ventral column. Ind is detected in both ventral and intermediate column neuroectoderm (Fig. 3B; Table 1) and neuroblasts (Fig. 3E; Table 1), although because some ventral neuroblasts do not form in vnd embryos, the intermediate column neu- roblasts often shift to
- ind: levels 0-1
- Dr: levels 0-1. ﻿where the msh domain is patterned due to repression of dpp  Transient: The initial msh expression in the dorsal neuroectoderm was transient and largely disappeared by late stage 9  ﻿Strong repression of ind in dorsal neuro- ectodermal cells near the epidermal source of Dpp relieves Ind-dependent repression ofmsh in adorsal-most stripe ofneuroectodermal cells. Con- sistent with these genetic findings, biochemical studies have identified SEs mediating BMP re- pression in cis-regulatory modules (CRMs) of the msh versus ind genes. Mad/Med/Shn complexes bind with higher affinity to an SE site in t
- svp: levels 0-1. ﻿vnd controls activation of two other genes, hkb and svp, in the proneural clusters doi:10.1101/gad.12.22.3613Genes & Dev. 1998. 12: 3613-3624Cold Spring Harbor Laboratory Press ﻿normal svp expression is lack- ing in the mutant in the ventral proneural cluster c5-2 (A,B), also lacking is a svp- expressing Nb 5-2 (C,D); at stage 10, all the svp-expressing ventral Nbs 4-1, 5-2, and 7-1 are missing (E,F).
- ac: levels 0-1. ﻿﻿﻿﻿Arm and dTcf regulate the transcriptional activation of numerous target genes [3,8,9] (https://doi.org/10.1371/journal.pone.0003893)  Achaete (Ac) is repressed in the neurecto- derm and neuroblasts by Ind. We find that the ac protein is first expressed in a segmentally repeating pattern of clusters of 5-7 ectodermal cells arranged in columns along the ventral neuroectoderm. Even though 5-7 cells initially express ac protein only one, the NB, retains ac protein expression, while the other cells rapidly lose ac protein expression.    Genetic interaction and molecular experiments indicate tha
- hkb: levels 0-1. vnd controls activation of two other genes, hkb and svp, in the proneural clusters  ﻿Hh | Wg : Row 5 expression of hkb (just anterior to the Hh domain) is virtually unaffected by loss of hh.  This domain of expression is also normal in wg embryos, despite high levels of Wg in row 5.  hkb expression in row 5 is missing in embryos doubly mutant for wg and hh.  Wg and Hh are both able to activate hkb in this region, most likely via different pathways    The hkb gene is expressed in eight NBs from rows 1, 2, 4, 5, and 7, and earlier in the corresponding neuroectodermal cells (McDonald and Doe 1997
- NB7_1: levels 0-1. ﻿Targeted ectopic expression of Vnd promotes ventral-like fates in intermediate and dorsal Nbs and in their progeny
- NB7_4: levels 0-1. Beginning at stage 10, msh expression was re-initiated in many dorsal S3-S5 NBs and their putative neuroectodermal proneural clusters
- NB5_6: levels 0-1
- NB5_3: levels 0-1. ﻿Loss of ind function results in loss of intermediate-column neuroblasts and intermediate-column-derived neurons
- NB5_2: levels 0-1
- Hh: levels 0-1; fixed
- nkd: levels 0-1

Logical rules
- Patched: level 1 if not Hh; otherwise 0
   inputs: Hh (inhibits)
   PMID 12192414
- Smo: level 1 if not Ptc; otherwise 0
   inputs: Patched (inhibits)
- Pka: level 1 if not Smo; otherwise 0
   inputs: Smo (inhibits)
- Ci (Ci_act): level 1 if Smo and not en; otherwise 0
   inputs: en (inhibits), Smo (activates)
   PMID 8985186, PMID 9435291
- Ci (Ci_rep): level 1 if Pka and not en; otherwise 0
   inputs: en (inhibits), Pka (activates)
   PMID 8985186, PMID 9435291
- Fz: level 1 if Wg; otherwise 0
   inputs: Wg (activates)
- Arm: level 1 if Fz; otherwise 0
   inputs: Fz (activates)
- Pan: level 1 if Arm; otherwise 0
   inputs: Arm (activates)
- Rolled or MAPK, dpERK: level 1 if Egfr; otherwise 0
   inputs: Epidermal growth factor receptor (activates)
   PMID 16600911
- Pointed: level 1 if Rl; otherwise 0
   inputs: Rolled or MAPK, dpERK (activates)
- pGro: level 1 if Rl or pGro; otherwise 0
   inputs: pGro (activates), Rolled or MAPK, dpERK (activates)
- Gro: level 1 if not pGro; otherwise 0
   inputs: pGro (inhibits)
- wg: level 1 if (Ci_act or gsb) and not Ci_rep; otherwise 0
   inputs: gsb (activates), Ci (Ci_act) (activates), Ci (Ci_rep) (inhibits)
- en: level 1 if Pan; otherwise 0
   inputs: Pan (activates)
- hh: level 1 if en and not Ci_rep; otherwise 0
   inputs: en (activates), Ci (Ci_rep) (inhibits)
- gsb: level 1 if wg and not Ptc and not nkd; otherwise 0
   inputs: Patched (inhibits), wg (activates), nkd (inhibits)
- vnd: level 1 if Pnt and not ind; otherwise 0
   inputs: Pointed (activates), ind (inhibits)
- ind: level 1 if not vnd and not Gro; otherwise 0
   inputs: vnd (inhibits), Gro (inhibits)
- Dr: level 1 if not vnd and not ind; otherwise 0
   inputs: vnd (inhibits), ind (inhibits)
- svp: level 1 if vnd or gsb; otherwise 0
   inputs: gsb (activates), vnd (activates)
- ac: level 1 if not ind and (vnd or Pan); otherwise 0
   inputs: vnd (activates), ind (inhibits), Pan (activates)
- hkb: level 1 if (wg or hh or vnd) and not en; otherwise 0
   inputs: en (inhibits), hh (activates), vnd (activates), wg (activates)
- NB7_1: level 1 if en and vnd and gsb and ac; otherwise 0
   inputs: en (activates), gsb (activates), vnd (activates), ac (activates)
- NB7_4: level 1 if en and ac and Dr; otherwise 0
   inputs: en (activates), Dr (activates), ac (activates)
- NB5_6: level 1 if wg and Dr and gsb; otherwise 0
   inputs: gsb (activates), wg (activates), Dr (activates)
- NB5_3: level 1 if wg and ind and gsb; otherwise 0
   inputs: gsb (activates), wg (activates), ind (activates)
- NB5_2: level 1 if wg and gsb and vnd and svp; otherwise 0
   inputs: gsb (activates), vnd (activates), wg (activates), svp (activates)
- nkd: level 1 if Pan; otherwise 0
   inputs: Pan (activates)